Pathway figure: Summary scheme of LRP4:MuSK signaling
Paper: Dissecting the Extracellular Complexity of Neuromuscular Junction Organizers. Salvatore R. Guarino, et al. Front Mol Biosci. 2019;6:156. PMC6966886, F8

Caption: Summary scheme of LRP4:MuSK signaling. (A) Signaling events differentially induce AChR clustering toward either NMJ formation and motor neuron innervation or toward formation of aneural clusters. (B) Details of neural and aneural NMJ signaling via LRP4:MuSK activation. In canonical (agrin-dependent) NMJ signaling, binding of agrin to co-receptor LRP4 stimulates activation of MuSK and downstream effector functions (left). In this pathway, Neurotrypsin likely operates as a regulator through specific agrin cleavage at α and β sites; non-canonical (i.e., agrin-independent) events such as cross-talk with Wnt and BMP signaling pathways also trigger MuSK activation, possibly through direct binding of Wnt ligands and inhibitors to MuSK Fz-CRD or to LRP4 β-E domain clusters. The downstream effector functions differ into a spectrum that highlights numerous aneural regulatory events that could be particularly critical prior to motor neuron innervation and NMJ formation.
